Category: PTPRD
Organism: Homo sapiens
Source: Phosphatome, subfamily

Members (3):
- PTPRD, PTPRF, PTPRS